Reaction: H2O + Cephalothin <-> Acetate + Deacetylcephalothin (SABIO-RK)
MetaNetX Reaction: MNXR132374

Bacillus subtilis: cephalosporin-C deacetylase (EC 3.1.1.41), cah (P94388). Source: Physical properties and kinetic behavior of a cephalosporin acetylesterase produced by Bacillus subtilis (PMID 241292).
  - Cephalothin + H2O => Acetate + Deacetylcephalothin; rate law Michaelis-Menten; pH 7, 25 °C; Vmax 5.5e-07 M s^-1, Km(Cephalothin) 0.0083 M, concentration(Cephalothin) 0.5 to 40 mg/ml